Reaction: NADH + (2E,11Z,14Z,17Z)-eicosatetraenoyl-CoA + H(+) = (11Z,14Z,17Z)-eicosatrienoyl-CoA + NAD(+)
Mass and charge balanced.
Compounds:
- NADH (MNXM10; chebi:57945), C21H27N7O14P2, charge -2, SMILES NC(=O)C1=CN([C@@H]2O[C@H](COP(=O)([O-])OP(=O)([O-])OC[C@H]3O[C@@H](N4C=NC5=C4N=CN=C5N)[C@H](O)[C@@H]3O)[C@@H](O)[C@H]2O)C=CC1
- (2E,11Z,14Z,17Z)-eicosatetraenoyl-CoA (MNXM1104951; chebi:76456), C41H62N7O17P3S, charge -4, SMILES CC/C=C\C/C=C\C/C=C\CCCCCCC/C=C/C(=O)SCCNC(=O)CCNC(=O)[C@H](O)C(C)(C)COP(=O)([O-])OP(=O)([O-])OC[C@H]1O[C@@H](N2C=NC3=C2N=CN=C3N)[C@H](O)[C@@H]1OP(=O)([O-])[O-]
- H(+) (MNXM1; mnx:PROTON), H, charge 1, SMILES [H+]
- (11Z,14Z,17Z)-eicosatrienoyl-CoA (MNXM1363913; chebi:74328), C41H64N7O17P3S, charge -4, SMILES CC/C=C\C/C=C\C/C=C\CCCCCCCCCC(=O)SCCNC(=O)CCNC(=O)[C@H](O)C(C)(C)COP(=O)([O-])OP(=O)([O-])OC[C@H]1O[C@@H](N2C=NC3=C2N=CN=C3N)[C@H](O)[C@@H]1OP(=O)([O-])[O-]
- NAD(+) (MNXM8; chebi:57540), C21H26N7O14P2, charge -1, SMILES NC(=O)C1=CC=C[N+]([C@@H]2O[C@H](COP(=O)([O-])OP(=O)([O-])OC[C@H]3O[C@@H](N4C=NC5=C4N=CN=C5N)[C@H](O)[C@@H]3O)[C@@H](O)[C@H]2O)=C1

The same reaction in each source database:
- MetaCyc: (11Z,14Z,17Z)-icosatrienoyl-CoA + NAD+ <= (2E,11Z,14Z,17Z)-icosatetraenoyl-CoA + NADH + H+
- ModelSEED: NAD + (11Z,14Z,17Z)-icosa-11,14,17-trienoyl-CoA = NADH + H+ + (2E,11Z,14Z,17Z)-eicosatetraenoyl-CoA

Names: very-long-chain enoyl-CoA reductase
EC numbers: 1.3.1.93 (very-long-chain enoyl-CoA reductase)
Source identifiers: MetaCyc RXN-12997, ModelSEED rxn42433
MetaNetX MNXR117843
